palmitate biosynthesis I (type I fatty acid synthase)

Organisms with evidence: Homo sapiens, Saccharomyces cerevisiae
Source: MetaCyc

Identifier: PWY-5994
Synonyms: palmitic acid biosynthesis I; de novo lipogenesis; palmitate biosynthesis I (animals and fungi, cytoplasm)
Pathway class: Palmitate Biosynthesis
Part of: superpathway of mycolate biosynthesis
Linked pathways: an acetoacetyl-[acp domain within a fatty acid synthase] -> fatty acid biosynthesis initiation (type I); a palmitoyl-[acp domain within a fatty acid synthase] -> stearate biosynthesis III (fungi); palmitoyl-CoA -> palmitoleate biosynthesis IV (fungi and animals); a palmitoyl-[acp] -> stearate biosynthesis III (fungi); an octanoyl-[acp] -> lipoate biosynthesis and incorporation I
Expected taxonomic range: Corynebacterineae; Opisthokonta
References: PMID 17112527, 700134, 7831398, 12654921, 11094259, 10446384, 16477801, 2669958, 15952903, 12882974

Summary:
General Background

Fatty acids are key building blocks for the phospholipid components of cell membranes and are determinants of intracellular communication, in the form of lipid second messengers [PMID 11094259], and fatty acyl moieties of proteins that modify their location and function [PMID 10446384].

There are two basic types of fatty acid (FAS) biosynthesis mechanisms, named type I and type II. The type I system is found in mammals and lower eukaryotes. The mammalian system consists of a single gene product that contains all of the reaction centers required to produce a fatty acid (see fatty acid synthase from Homo sapiens), while the system of lower eukaryotes (such as yeast) consists of two genes, whose polypeptide products combine to form a multifunctional complex (see fatty acid synthase from Saccharomyces cerevisiae).

Type II systems are found in bacteria, plants [PMID 15952903], parasites of the Apicomplexa phylum [PMID 17112527] and mitochondria [PMID 12882974, 12654921]. The reactions in these systems are catalyzed by a series of individual soluble proteins that are each encoded by a discrete gene, and the pathway intermediates are transferred between the enzymes as thioesters of a holo-[acyl-carrier protein].

A major difference between the two pathways is that the type I systems accept malonyl-CoA as the source of two-carbon units, while the type II systems accept a malonyl-[acp]. The pathway catalyzed by the type II systems is available at palmitate biosynthesis II (bacteria and plants).

About This Pathway

Mammalian fatty acid synthase enzymes are homodimers whose gigantic subunits (about 240 kDa) are encoded by a single gene [PMID 700134]. Each subunit is multifunctional protein, whose main function is to catalyze the synthesis of palmitate from acetyl-CoA and malonyl-CoA in the presence of NADPH. The two subunits are arranged in a head to tail fashion, and each subunit contains, in addition to an acyl-carrier-protein (acp) domain, additional domains that catalyze 7 different catalytic activities.

The complex catalyzes seven successive cycles, and the final product is palmitoyl-CoA. Although small amounts of stearate are sometimes formed through the actions of FAS, the process generally stops at 16 carbons, and palmitate is released from the ACP moiety [PMID 16477801].

A general description of the reactions catalyzed by the mammalian fatty acid synthase complex is provided by EC reaction 2.3.1.85:

acetyl-CoA + n malonyl-CoA + 2n NADPH + 2n H+ = a long-chain fatty acid + n CO2 + (n+1) coenzyme A + 2n NADP+

The sum of reactions catalyzed by the yeast enzyme is described by EC reaction 2.3.1.86:

acetyl-CoA + n malonyl-CoA + 2n NADPH + 4n H+ = a long-chain acyl-CoA + n CO2 + n coenzyme A + 2n NADP+

Palmitate is one of the most common saturated fatty acids found in animals and plants. It was discovered by Edmond Fremy in 1840 in saponified palm oil, of which it is a major component, hence its name.

Insulin, 3,5,3'-triiodo-L-thyronine, glucocorticoids, and D-glucose induce de novo lipogenesis, while C20 PUFAs (polyunsaturated fatty acids), glucagon, and (R)-adrenaline suppress it [PMID 7831398].

Reactions in order:
1. an acetoacetyl-[acp domain within a fatty acid synthase] + NADPH + H+ => a (3R)-3-hydroxybutanoyl-[acp domain within a fatty acid synthase] + NADP+ (EC 2.3.1.85, 2.3.1.86; RXN66-614)
   enzyme: 3-oxoacyl-[acp] reductase (type I fatty acid synthase), gene not recorded
2. a (3R)-3-hydroxybutanoyl-[acp domain within a fatty acid synthase] => a (2E)-but-2-enoyl-[acp domain within a fatty acid synthase] + H2O (EC 2.3.1.85, 2.3.1.86; RXN66-616)
   enzyme: (3R)-3-hydroxyacyl-[acp] dehydratase (hydroxyacyl-thioester dehydratase type 2), gene not recorded
3. a (2E)-but-2-enoyl-[acp domain within a fatty acid synthase] + NADPH + H+ => a butanoyl-[acp domain within a fatty acid synthase] + NADP+ (EC 2.3.1.86, 2.3.1.85; RXN66-617)
   enzyme: trans-2,3-dehydroacyl-[acp] reductase (type I fatty acid synthase), gene not recorded
4. a butanoyl-[acp domain within a fatty acid synthase] + malonyl-CoA + H+ => a 3-oxohexanoyl-[acp domain within a fatty acid synthase] + CO2 + coenzyme A (EC 2.3.1.85, 2.3.1.86; RXN66-618)
   enzyme: 3-oxoacyl-[acp] synthase (type I fatty acid synthase), gene not recorded
5. a 3-oxohexanoyl-[acp domain within a fatty acid synthase] + NADPH + H+ => a (3R)-3-hydroxyhexanoyl-[acp domain within a fatty acid synthase] + NADP+ (EC 2.3.1.85, 2.3.1.86; RXN66-619)
   enzyme: 3-oxoacyl-[acp] reductase (type I fatty acid synthase), gene not recorded
6. a (3R)-3-hydroxyhexanoyl-[acp domain within a fatty acid synthase] => a (2E)-hex-2-enoyl-[acp domain within a fatty acid synthase] + H2O (EC 2.3.1.85, 2.3.1.86; RXN66-620)
   enzyme: (3R)-3-hydroxyacyl-[acp] dehydratase (hydroxyacyl-thioester dehydratase type 2), gene not recorded
7. a (2E)-hex-2-enoyl-[acp domain within a fatty acid synthase] + NADPH + H+ => a hexanoyl-[acp domain within a fatty acid synthase] + NADP+ (EC 2.3.1.86, 2.3.1.85; RXN66-621)
   enzyme: trans-2,3-dehydroacyl-[acp] reductase (type I fatty acid synthase), gene not recorded
8. a hexanoyl-[acp domain within a fatty acid synthase] + malonyl-CoA + H+ => a 3-oxooctanoyl-[acp domain within a fatty acid synthase] + CO2 + coenzyme A (EC 2.3.1.85, 2.3.1.86; RXN66-622)
   enzyme: 3-oxoacyl-[acp] synthase (type I fatty acid synthase), gene not recorded
9. a 3-oxooctanoyl-[acp domain within a fatty acid synthase] + NADPH + H+ => a (3R)-3-hydroxyoctanoyl-[acp domain within a fatty acid synthase] + NADP+ (EC 2.3.1.85, 2.3.1.86; RXN66-623)
   enzyme: 3-oxoacyl-[acp] reductase (type I fatty acid synthase), gene not recorded
10. a (3R)-3-hydroxyoctanoyl-[acp domain within a fatty acid synthase] => a (2E)-oct-2-enoyl-[acp domain within a fatty acid synthase] + H2O (EC 2.3.1.85, 2.3.1.86; RXN66-624)
   enzyme: (3R)-3-hydroxyacyl-[acp] dehydratase (hydroxyacyl-thioester dehydratase type 2), gene not recorded
11. a (2E)-oct-2-enoyl-[acp domain within a fatty acid synthase] + NADPH + H+ => an octanoyl-[acp domain within a fatty acid synthase] + NADP+ (EC 2.3.1.86, 2.3.1.85; RXN66-625)
   enzyme: trans-2,3-dehydroacyl-[acp] reductase (type I fatty acid synthase), gene not recorded
12. an octanoyl-[acp domain within a fatty acid synthase] + malonyl-CoA + H+ => a 3-oxodecanoyl-[acp domain within a fatty acid synthase] + CO2 + coenzyme A (EC 2.3.1.85, 2.3.1.86; RXN66-626)
   enzyme: 3-oxoacyl-[acp] synthase (type I fatty acid synthase), gene not recorded
13. a 3-oxodecanoyl-[acp domain within a fatty acid synthase] + NADPH + H+ => a (3R)-3-hydroxydecanoyl-[acp domain within a fatty acid synthase] + NADP+ (EC 2.3.1.85, 2.3.1.86; RXN66-627)
   enzyme: 3-oxoacyl-[acp] reductase (type I fatty acid synthase), gene not recorded
14. a (3R)-3-hydroxydecanoyl-[acp domain within a fatty acid synthase] => a (2E)-dec-2-enoyl-[acp domain within a fatty acid synthase] + H2O (EC 2.3.1.85, 2.3.1.86; RXN66-628)
   enzyme: (3R)-3-hydroxyacyl-[acp] dehydratase (hydroxyacyl-thioester dehydratase type 2), gene not recorded
15. a (2E)-dec-2-enoyl-[acp domain within a fatty acid synthase] + NADPH + H+ => a decanoyl-[acp domain within a fatty acid synthase] + NADP+ (EC 2.3.1.86, 2.3.1.85; RXN66-629)
   enzyme: trans-2,3-dehydroacyl-[acp] reductase (type I fatty acid synthase), gene not recorded
16. a decanoyl-[acp domain within a fatty acid synthase] + malonyl-CoA + H+ => a 3-oxododecanoyl-[acp domain within a fatty acid synthase] + CO2 + coenzyme A (EC 2.3.1.85, 2.3.1.86; RXN66-630)
   enzyme: 3-oxoacyl-[acp] synthase (type I fatty acid synthase), gene not recorded
17. a 3-oxododecanoyl-[acp domain within a fatty acid synthase] + NADPH + H+ => a (3R)-3-hydroxydodecanoyl-[acp domain within a fatty acid synthase] + NADP+ (EC 2.3.1.85, 2.3.1.86; RXN66-631)
   enzyme: 3-oxoacyl-[acp] reductase (type I fatty acid synthase), gene not recorded
18. a (3R)-3-hydroxydodecanoyl-[acp domain within a fatty acid synthase] => a (2E)-dodec-2-enoyl-[acp domain within a fatty acid synthase] + H2O (EC 2.3.1.85, 2.3.1.86; RXN66-632)
   enzyme: (3R)-3-hydroxyacyl-[acp] dehydratase (hydroxyacyl-thioester dehydratase type 2), gene not recorded
19. a (2E)-dodec-2-enoyl-[acp domain within a fatty acid synthase] + NADPH + H+ => a dodecanoyl-[acp domain within a fatty acid synthase] + NADP+ (EC 2.3.1.86, 2.3.1.85; RXN66-633)
   enzyme: trans-2,3-dehydroacyl-[acp] reductase (type I fatty acid synthase), gene not recorded
20. a dodecanoyl-[acp domain within a fatty acid synthase] + malonyl-CoA + H+ => a 3-oxotetradecanoyl-[acp domain within a fatty acid synthase] + CO2 + coenzyme A (EC 2.3.1.85, 2.3.1.86; RXN66-635)
   enzyme: 3-oxoacyl-[acp] synthase (type I fatty acid synthase), gene not recorded
21. a 3-oxotetradecanoyl-[acp domain within a fatty acid synthase] + NADPH + H+ => a (3R)-3-hydroxytetradecanoyl-[acp domain within a fatty acid synthase] + NADP+ (EC 2.3.1.85, 2.3.1.86; RXN66-636)
   enzyme: 3-oxoacyl-[acp] reductase (type I fatty acid synthase), gene not recorded
22. a (3R)-3-hydroxytetradecanoyl-[acp domain within a fatty acid synthase] => a (2E)-tetradec-2-enoyl-[acp domain within a fatty acid synthase] + H2O (EC 2.3.1.85, 2.3.1.86; RXN66-637)
   enzyme: (3R)-3-hydroxyacyl-[acp] dehydratase (hydroxyacyl-thioester dehydratase type 2), gene not recorded
23. a (2E)-tetradec-2-enoyl-[acp domain within a fatty acid synthase] + NADPH + H+ => a myristoyl-[acp domain within a fatty acid synthase] + NADP+ (EC 2.3.1.86, 2.3.1.85; RXN66-638)
   enzyme: trans-2,3-dehydroacyl-[acp] reductase (type I fatty acid synthase), gene not recorded
24. a myristoyl-[acp domain within a fatty acid synthase] + malonyl-CoA + H+ => a 3-oxohexadecanoyl-[acp domain within a fatty acid synthase] + CO2 + coenzyme A (EC 2.3.1.85, 2.3.1.86; RXN66-639)
   enzyme: 3-oxoacyl-[acp] synthase (type I fatty acid synthase), gene not recorded
25. a 3-oxohexadecanoyl-[acp domain within a fatty acid synthase] + NADPH + H+ => a (3R)-3-hydroxyhexadecanoyl-[acp domain within a fatty acid synthase] + NADP+ (EC 2.3.1.85, 2.3.1.86; RXN66-640)
   enzyme: 3-oxoacyl-[acp] reductase (type I fatty acid synthase), gene not recorded
26. a (3R)-3-hydroxyhexadecanoyl-[acp domain within a fatty acid synthase] => a (2E)-hexadec-2-enoyl-[acp domain within a fatty acid synthase] + H2O (EC 2.3.1.85, 2.3.1.86; RXN66-641)
   enzyme: (3R)-3-hydroxyacyl-[acp] dehydratase (hydroxyacyl-thioester dehydratase type 2), gene not recorded
27. a (2E)-hexadec-2-enoyl-[acp domain within a fatty acid synthase] + NADPH + H+ => a palmitoyl-[acp domain within a fatty acid synthase] + NADP+ (EC 2.3.1.85, 2.3.1.86; RXN66-642)
   enzyme: trans-2,3-dehydroacyl-[acp] reductase (type I fatty acid synthase), gene not recorded
28. a palmitoyl-[acp domain within a fatty acid synthase] + H2O => palmitate + a holo-[acyl carrier protein] domain within a fatty acid synthase + H+ (EC 3.1.2.14; RXN66-643)
   enzyme: palmitoyl-[acp] thioesterase [Homo sapiens], encoded by FASN (P49327); located in cytoplasm, plasma membrane (sensu Animalia), cytosol, Golgi apparatus, mitochondrion
29. a palmitoyl-[acp domain within a fatty acid synthase] + coenzyme A => palmitoyl-CoA + a holo-[acyl carrier protein] domain within a fatty acid synthase (EC 2.3.1.-; RXN66-644)
   enzyme: palmitoyl transacylase [Saccharomyces cerevisiae], encoded by FAS1 (YKL182W)
   follows step 27
30. a dodecanoyl-[acp domain within a fatty acid synthase] + H2O => a holo-[acyl carrier protein] domain within a fatty acid synthase + laurate + H+ (EC 3.1.2.21; RXN66-634)
   no enzyme is linked to this step in the database
   follows step 19
31. a dodecanoyl-[acp domain within a fatty acid synthase] + coenzyme A => lauroyl-CoA + a holo-[acyl carrier protein] domain within a fatty acid synthase (EC 2.3.1.-; RXN-21717)
   no enzyme is linked to this step in the database
   follows step 19

Genes (2): FASN, FAS1
